DARS1: pathway-derived functional interactions
Reactome functional interaction network. Organism: Homo sapiens.

- DARS1 is acted on by [activation] KIT, KITLG.
- DARS1 is acted on by [catalysis] MAPK1, MAPK3.
- DARS1 is acted on by [expression control] BCLAF1, RAD21, TCF12.
- DARS1 is functionally linked, without direction, to [same complex] AIMP1, AIMP2, EEF1E1, EPRS1, IARS1, KARS1, LARS1, MARS1, QARS1, RARS1.